Complex: Glycosylphosphatidylinsitol ethanolamine-phosphate transferase III complex
Organism: Saccharomyces cerevisiae S288C
Complex Portal accession: CPX-2680
Also called: GPI ethanolamine phosphate transferase 3; GPI-ET-III complex

Ethanolamine phosphate transferase involved in glycosylphosphatidylinositol (GPI)-anchor biosynthesis. Transfers ethanolamine phosphate to the 6-position of the GPI third mannose in Man-Man-Man-(EtNP)Man-GlcN-(acyl)PI, sequentially followed by the addition of a phosphoethanolamine moiety to the second mannose by the GPI-ET-II complex (CPX-2678).

Properties: GPI11 acts to stablize the GPI13 enzyme.

Gene Ontology: mannose-ethanolamine phosphotransferase activity (GO:0051377); endoplasmic reticulum membrane (GO:0005789)

Components:
- GPI11 (Glycosylphosphatidylinositol anchor biosynthesis protein 11, UniProt Q06636)
- GPI13 (GPI ethanolamine phosphate transferase 3, UniProt Q07830)

EC: 2
Evidence: biological system reconstruction evidence based on inference from background scientific knowledge used in manual assertion (ECO:0005547)
References: PMID 16859984, PMID 33494405